Pathway figure: Simplified overview of classical bile acid synthesis pathway in mice
Paper: The bile acid membrane receptor TGR5 as an emerging target in metabolism and inflammation. Thijs W.H. Pols, et al. J Hepatol. ;54(6):1263-1272. PMC3650458, F1
Text mining of the figure suggests these Homo sapiens genes: CYP7A1, CYP8B1, AKR1D1
Text mining of the figure suggests these Mus musculus genes: Cyp7a1, Cyp8b1, Akr1d1

Caption: Simplified overview of classical bile acid synthesis pathway in mice. CYP7A1 and CYP8B1 catalyze the first and third reaction respectively. Dotted lines represent several steps in the synthesis of BAs that involve multiple enzymes. AKR1D1 is an abbreviation for Δ4-3-oxosteroid 5β-reductase.
